Candidate Homo sapiens genes, from OCR of the figure and alias matching: MYC, IDH1, PGAM1, IDH2, FH, LDHA

Caption: Illustration of important relationships between metabolome, proteome, and genome in cancerous cells. Glycolysis breaks down glucose into pyruvate, which is then fermented to lactate; pyruvate flux through the tricarboxylic acid (TCA) cycle is down-regulated in cancer cells. Pathways branching off of glycolysis, such as the pentose phosphate pathway (PPP), generate biochemical building blocks to sustain the high proliferative rate of cancer cells. Specific genetic and enzyme-level behaviors are described in the main text. Blue boxes are enzymes important in transitioning to a cancer metabolic phenotype; orange boxes are enzymes that are mutated in cancer cells. Green ovals are oncogenes that are up-regulated in cancer; red ovals are tumor suppressors that are down-regulated in cancer. Figure abbreviations: 2PG: 2-phosphoglycerate; 3PG: 3-phosphoglycerate; BPG: 1,3-bisphosphoglycerate; CoA: coenzyme A; DHAP: dihydroxyacetone phosphate; F6P: fructose-6-phosphate; FBP: fructose-1,6-bisphosphate; G3P: glyceraldehyde-3-phospate; G6P: glucose-6-phosphate; HK: hexokinase; LDHA: lactate dehydrogenase A; PFK: phosphofructokinase; PI3K: phosphatidylinositide 3-kinase
Paper: Applications of metabolomics in cancer research. Kathleen A. Vermeersch, et al. J Carcinog. 2013;12:9. PMC3709411, F1
Pathway figure: Illustration of important relationships between metabolome, proteome, and genome in cancerous cells
